iSynCJ816: Methionine Metabolism
Organism: Synechocystis sp. PCC 6803
6 reactions and 3 genes.
The model file names no subsystems; reactions are grouped by the subsystem or pathway that their identifiers have in BiGG, VMH, KEGG or MetaCyc, so a group may be only a fragment of its pathway.

- Acetyl-CoA + L-Homoserine -> O Acetyl L homoserine C6H11NO4 + CoA in the cytosol. Homoserine O trans acetylase (EC 2.3.1.31), no gene assigned.
- O Acetyl L homoserine C6H11NO4 + Hydrogen sulfide -> Acetate + H+ + L-Homocysteine in the cytosol. O acetylhomoserine  thiol  lyase (EC 2.5.1.49), no gene assigned.
- 5-Methyltetrahydrofolate + L-Homocysteine -> H+ + L-Methionine + 5,6,7,8-Tetrahydrofolate in the cytosol. Methionine synthase (EC 2.1.1.13), encoded by metH [SGL_RS14710].
- ATP C10H12N5O13P3 + H2O + L-Methionine -> S-Adenosyl-L-methionine + Phosphate + Diphosphate in the cytosol. Methionine adenosyltransferase (EC 2.5.1.6), encoded by SGL_RS03470.
- S-Adenosyl-L-homocysteine + H2O -> Adenosine + L-Homocysteine in the cytosol. Adenosylhomocysteinase (EC 3.3.1.1), encoded by SGL_RS09665.
- L-Cystathionine + H2O -> L-Homocysteine + Ammonium + Pyruvate in the cytosol. Cystathionine b-lyase (EC 4.4.1.8), no gene assigned.

Genes: metH, SGL_RS09665, SGL_RS03470